MNXR167233: reaction in the MetaNetX namespace

Reaction: 2 Fe(II)-[cytochrome b5] + hexadecanoyl-CoA + O2 = 2 Fe(III)-[cytochrome b5] + (9Z)-hexadecenoyl-CoA + 2 H2O
Not balanced or not checked.
Compounds:
- Fe(II)-[cytochrome b5] (MNXM1090125; rheaG:10438)
- hexadecanoyl-CoA (MNXM1106160; chebi:57379), C37H62N7O17P3S, charge -4, SMILES CCCCCCCCCCCCCCCC(=O)SCCNC(=O)CCNC(=O)[C@H](O)C(C)(C)COP(=O)([O-])OP(=O)([O-])OC[C@H]1O[C@@H](N2C=NC3=C2N=CN=C3N)[C@H](O)[C@@H]1OP(=O)([O-])[O-]
- O2 (MNXM735438; chebi:15379), O2, charge 0, SMILES O=O
- Fe(III)-[cytochrome b5] (MNXM1090126; rheaG:10439)
- (9Z)-hexadecenoyl-CoA (MNXM1364251; chebi:61540), C37H60N7O17P3S, charge -4, SMILES CCCCCC/C=C\CCCCCCCC(=O)SCCNC(=O)CCNC(=O)[C@H](O)C(C)(C)COP(=O)([O-])OP(=O)([O-])OC[C@H]1O[C@@H](N2C=NC3=C2N=CN=C3N)[C@H](O)[C@@H]1OP(=O)([O-])[O-]
- H2O (WATER; mnx:WATER), H2O, charge 0, SMILES [H]O[H]

The same reaction in each source database:
- Rhea 36931: hexadecanoyl-CoA + 2 Fe(II)-[cytochrome b5] + O2 + 2 H(+) = (9Z)-hexadecenoyl-CoA + 2 Fe(III)-[cytochrome b5] + 2 H2O
